A KEGG ortholog group

Functional classification
* KEGG Orthology (KO) > Brite Hierarchies > Protein families: metabolism > Peptidases and inhibitors
* Enzymes > 3. Hydrolases > 3.4  Acting on peptide bonds (peptidases) > 3.4.24  Metalloendopeptidases > 3.4.24.52  this ortholog
* Peptidases and inhibitors > Metallo peptidases > Family M12: astacin/adamalysin family

Name of this ortholog: trimerelysin I
KEGG ortholog K21897
EC: 3.4.24.52

References
* Kishimoto M and Takahashi T. Molecular cloning of HR1a and HR1b, high molecular hemorrhagic factors, from Trimeresurus flavoviridis venom. Toxicon 40:1369-75 (2002) doi:10.1016/S0041-0101(02)00179-4
